Tetrachlorodibenzodioxin
Bos taurus, Comparative Toxicogenomics Database, MeSH D013749

Tetrachlorodibenzodioxin results in increased expression of mRNA:
- CYP1A1, CYP1B1 (PMID 19167471)
- ABCG2 (PMID 23081912)

Tetrachlorodibenzodioxin results in increased expression of protein:
- ABCG2 (PMID 23081912)
- AHR (PMID 23850740)
- CDKN1A (PMID 22015590)

Tetrachlorodibenzodioxin results in decreased expression of protein:
- MDM2, MYC, TERT (PMID 22015590)

Tetrachlorodibenzodioxin results in increased phosphorylation of protein:
- ATM (PMID 22015590)

Tetrachlorodibenzodioxin results in increased activity of protein:
- CYP1A1 (PMID 23081912)

Tetrachlorodibenzodioxin affects the expression of protein:
- TP53 (PMID 22015590)

Tetrachlorodibenzodioxin affects the phosphorylation of protein:
- TP53 (PMID 22015590)

Effects on cell and tissue processes:
- Tetrachlorodibenzodioxin affects negative regulation of telomerase activity, in Kidney, Cell Line (PMID 23850740)
- Tetrachlorodibenzodioxin affects positive regulation of apoptotic process, in Kidney, Cell Line (PMID 23850740)
- Tetrachlorodibenzodioxin affects positive regulation of viral genome replication, in Kidney, Cell Line (PMID 23850740)
